# Quinine
KEGG compound C06526
Also called: (-)-Quinine

Properties:
- Formula: C20H24N2O2
- Exact mass: 324.1838
- Mol weight: 324.42

Reactions:
- Quinine + [Reduced NADPH---hemoprotein reductase] + Oxygen <=> 3-Hydroxyquinine + [Oxidized NADPH---hemoprotein reductase] + H2O (R05727, EC 1.14.14.55)
- Quinidinone + NADPH + H+ <=> Quinine + NADP+ (R08562)

Pathways:
- Biosynthesis of alkaloids derived from shikimate pathway (map01063)
- Taste transduction (map04742)
- Bile secretion (map04976)

Comment:
- Same as: D08460

Cross-references:
- CAS: 130-95-0
- PubChem: 8757
- ChEBI: 15854
- KNApSAcK: C00002193
- PDB-CCD: QI9[PDBj]
- J-GLOBAL: J5.555G
